Ligand: 12-Keto-leukotriene B4
Organism: Mus musculus

Receptors in cell-cell communication lists:
Ltb4r1: listed by MEBOCOST; metabolite receptor
Ltb4r2 (Leukotriene B4 receptor 2): listed by MEBOCOST; metabolite receptor